Organism: Escherichia coli (strain K12)

Sub-pathway: protein N(6)-(lipoyl)lysine from octanoyl-[acyl-carrier-protein]
Step 1 of 2: Octanoyltransferase, gene lipB (b0630), UniProt P60720, EC 2.3.1.181
  octanoyl-[ACP] + L-lysyl-[protein] = N(6)-octanoyl-L-lysyl-[protein] + holo-[ACP] + H(+) [RHEA:17665]
  Location: Cytoplasm
  Evidence for the pathway: by sequence model
Step 2 of 2: Lipoyl synthase, gene lipA (b0628), UniProt P60716, EC 2.8.1.8
  [[Fe-S] cluster scaffold protein carrying a second [4Fe-4S](2+) cluster] + N(6)-octanoyl-L-lysyl-[protein] + 2 oxidized [2Fe-2S]-[ferredoxin] + 2 S-adenosyl-L-methionine + 4 H(+) = [[Fe-S] cluster scaffold protein] + N(6)-[(R)-dihydrolipoyl]-L-lysyl-[protein] + 4 Fe(3+) + 2 hydrogen sulfide + 2 5'-deoxyadenosine + 2 L-methionine + 2 reduced [2Fe-2S]-[ferredoxin] [RHEA:16585] PMID:15157071
  Cofactors: [4Fe-4S] cluster
  Regulation: Is physiologically inhibited by accumulation of the reaction product 5'-deoxyadenosine (PubMed:15911379). Inhibited by the AdoMet analog S-adenosyl homocysteine.
  Location: Cytoplasm
  Evidence for the pathway: experimental (PMID:15112987)

Pathway: protein lipoylation via endogenous pathway (protein modification) in Escherichia coli (strain K12).
